Metabolic pathway and relative abundance of key genes of DAMO bacteria (a–c) and DAMO archaea (d–f), with predicted metabolic function as recorded in KEGG
The Effects of Model Insoluble Copper Compounds in a Sedimentary Environment on Denitrifying Anaerobic Methane Oxidation (DAMO) Enrichment. Longfei Xia, et al. Microorganisms. 2024 Nov;12(11). PMC11596795, F5

The metabolic pathway and relative abundance of key genes of DAMO bacteria (a–c) and DAMO archaea (d–f), with predicted metabolic function as recorded in KEGG. Gray color indicates the absence of the enzyme or complex. The abbreviations and the corresponding full names are as follows: (a) Mdh: methanol dehydrogenase, Fae: formaldehyde activating enzyme, Mtd: methylene-tetrahydromethanopterin dehydrogenase, Mch: methenyl-tetrahydromethanopterin cyclohydrolase, Ftr: formyltransferase, Fmd: formyl-methanofuran dehydrogenase, Fdh: formate dehydrogenase, H4F: tetrahydrofolate; THMPT: tetrahydromethanopterin, MFR: methanofuran; (b) enzyme names spelt out; (c) 3-PG: 3-phosphoglycerate, Pgk: phosphoglycerate kinase, BPG: 1, 3-byphosphate glyceric acid, Gap: glyceraldehyde 3-phosphate dehydrogenase, G3P: glyceraldehyde 3-phosphate, Tpi: triosephosphate isomerase, DHAP: dihydroxyacetone phosphate, ALDO: fructose-bisphosphate aldolase, FBP: fructose 1,6-bisphosphate, FBPase: fructose 1,6-bisphosphatase, F6P: fructose 6-phosphate, Tkt: transketolase, E4P: erythrose 4-phosphate, SBP: sedoheptulose 1,7-bisphosphate, SBPase: sedoheptulose bisphosphatase, S7P: sedoheptulose 7-phosphate, R5P: ribose 5-phosphate, Rpi: ribose 5-phosphate isomerase, Ru5P: ribulose 5-phosphate, Prk: phosphoribulokinase, RuBP: ribulose 1,5-bisphosphate; (d) Mcr: methyl coenzyme M reductase (the mcrA was not identified), Mtr: methyltransferase, MTHFR: methylenetetrahydrofolate reductase, Fmd/Fwd: formyl-methanofuran dehydrogenase, Hdr: heterodisulfide reductase; (e) enzyme names spelt out; narG was not identified; (f) Co(I)FeSP: Co(I) corrinoid Fe-S protein, Co(III)FeSP: methyl-Co(III) corrinoid Fe-S protein, fMFR, formylmethanofuran, CODH-ACS: carbon monoxide dehydrogenase/acetyl-CoA synthase

Candidate Homo sapiens genes, from OCR of the figure and alias matching: TKT, MTR, MTHFR
